MNXR130305: NADH peroxidase

Reaction: NADH (MNXM10) + 2,3-Dichloro-1,4-naphthoquinone (MNXM164077) = 2,3-Dichloro-hydronaphthoquinone (MNXM165590) + NAD(+) (MNXM8)
Not balanced or not checked.
EC numbers: 1.11.1.1 (NADH peroxidase)

The same reaction in each source database:
- SABIO-RK 11194: NADH + H+ + 2,3-Dichloro-1,4-naphthoquinone = NAD+ + 2,3-Dichloro-hydronaphthoquinone
